Pathway: L-serine biosynthesis
Organism: Bacillus thuringiensis subsp. konkukian (strain 97-27)

Class: Amino-acid biosynthesis

Sub-pathway: L-serine from 3-phospho-D-glycerate
Step 2 of 3: Phosphoserine aminotransferase, gene serC (BT9727_3023), UniProt Q6HGI0, EC 2.6.1.52
  O-phospho-L-serine + 2-oxoglutarate = 3-phosphooxypyruvate + L-glutamate [RHEA:14329]
  4-(phosphooxy)-L-threonine + 2-oxoglutarate = (R)-3-hydroxy-2-oxo-4-phosphooxybutanoate + L-glutamate [RHEA:16573]
  Cofactors: pyridoxal 5'-phosphate
  Location: Cytoplasm
  Function: Catalyzes the reversible conversion of 3-phosphohydroxypyruvate to phosphoserine and of 3-hydroxy-2-oxo-4-phosphonooxybutanoate to phosphohydroxythreonine.
  Evidence for the pathway: by sequence model
